Secondary Metabolite Degradation

ModelSEED biochemistry holds 611 reactions in this class.

Broader classes: Degradation/Utilization/Assimilation

Narrower classes: Abscisic Acid Degradation; Alkaloid Degradation; Anhydromuropeptide Recycling; Caffeine Degradation; Camphor Degradation; Carveol Degradation; Cyanogenic Glucoside Degradation; Cyclitol Degradation; D-arabinose Degradation; D-Galactarate Degradation; D-Galacturonate Degradation; D-Glucarate Degradation; D-Glucuronate Degradation; Erythritol Degradation; Flavonoid Degradation; Ginsenoside Degradation; Glucosinolate Activation; L-arabinose Degradation; Limonene Degradation; N-acetylglucosamine degradation; Nitrogen Containing Glucoside Degradation; Nitrogen Containing Secondary Compound Degradation; Phenylpropanoid Derivative Degradation; Phytate Degradation; Phytoalexin Degradation; Sesquiterpenoid Degradation; Sugar Acid Degradation; Sugar Alcohol Degradation; Sugar Derivative Degradation; Sulfoquinovose Degradation; Terpenoid Degradation

Pathways whose reactions all fall in this class (145):
- β-D-glucuronide and D-glucuronate degradation (4 reactions)
- (+)-camphor degradation (11 reactions)
- (-)-camphor degradation (11 reactions)
- (4R)-carveol and (4R)-dihydrocarveol degradation (20 reactions)
- (4S)-carveol and (4S)-dihydrocarveol degradation (21 reactions)
- 1,8-cineole degradation (5 reactions)
- 4-coumarate degradation (aerobic) (7 reactions)
- 4-coumarate degradation (anaerobic) (9 reactions)
- 4-deoxy-L-threo-hex-4-enopyranuronate degradation (6 reactions)
- 5-hydroxymethylfurfural degradation (13 reactions)
- A series fagopyritols biosynthesis (4 reactions)
- abscisic acid degradation by glucosylation (4 reactions)
- abscisic acid degradation to 7'-hydroxyabscisate (1 reactions)
- abscisic acid degradation to neophaseic acid (2 reactions)
- abscisic acid degradation to phaseic acid (4 reactions)
- acetaldehyde biosynthesis I (1 reactions)
- acetate and ATP formation from acetyl-CoA I (2 reactions)
- acetate conversion to acetyl-CoA (1 reactions)
- amygdalin and prunasin degradation (4 reactions)
- anhydromuropeptides recycling I (15 reactions)
- anhydromuropeptides recycling II (9 reactions)
- Antibiotic degradation (6 reactions)
- aromatic  glucosinolate activation (5 reactions)
- autoinducer AI-2 degradation (3 reactions)
- B series fagopyritols biosynthesis (4 reactions)
- baicalein degradation (hydrogen peroxide detoxification) (4 reactions)
- betanidin degradation (1 reactions)
- caffeine degradation I (main, plants) (3 reactions)
- caffeine degradation II (4 reactions)
- caffeine degradation III (bacteria, via demethylation) (13 reactions)
- caffeine degradation IV (bacteria, via demethylation and oxidation) (16 reactions)
- caffeine degradation V (bacteria, via trimethylurate) (10 reactions)
- canavanine degradation (2 reactions)
- carotenoid cleavage (11 reactions)
- cis-genanyl-CoA degradation (9 reactions)
- citronellol degradation (5 reactions)
- coniferin metabolism (4 reactions)
- coumarin metabolism (to melilotic acid) (3 reactions)
- curcumin degradation (2 reactions)
- D-altritol and galactitol degradation (4 reactions)
- D-arabinose degradation I (5 reactions)
- D-arabinose degradation II (3 reactions)
- D-arabinose degradation III (6 reactions)
- D-arabitol degradation (2 reactions)
- D-fructuronate degradation (4 reactions)
- D-galactarate degradation I (6 reactions)
- D-galactarate degradation II (3 reactions)
- D-galactonate degradation (4 reactions)
- D-galacturonate degradation I (5 reactions)
- D-galacturonate degradation II (6 reactions)
- D-galacturonate degradation III (4 reactions)
- D-glucarate degradation I (7 reactions)
- D-glucarate degradation II (4 reactions)
- D-gluconate degradation (1 reactions)
- D-glucuronate degradation I (7 reactions)
- D-glucuronate degradation II (7 reactions)
- D-mannose degradation (1 reactions)
- D-myo-inositol (1,4,5)-trisphosphate degradation (3 reactions)
- D-sorbitol degradation I (3 reactions)
- D-sorbitol degradation II (2 reactions)
- D-threitol degradation (4 reactions)
- D-xylose degradation I (5 reactions)
- D-xylose degradation II (2 reactions)
- D-xylose degradation III (6 reactions)
- D-xylose degradation IV (7 reactions)
- daidzin and daidzein degradation (5 reactions)
- dhurrin degradation (2 reactions)
- echinocandin B degradation (3 reactions)
- erythritol degradation I (5 reactions)
- erythritol degradation II (3 reactions)
- ethanol degradation I (2 reactions)
- ferulate degradation (3 reactions)
- fructoselysine and psicoselysine degradation (3 reactions)
- furcatin degradation (1 reactions)
- galactitol degradation (6 reactions)
- geraniol and nerol degradation (6 reactions)
- ginsenoside degradation I (6 reactions)
- ginsenoside degradation II (4 reactions)
- ginsenoside degradation III (2 reactions)
- glucose degradation (oxidative) (11 reactions)
- glucosinolate activation (8 reactions)
- glycolysis II (from fructose 6-phosphate) (12 reactions)
- hexitol fermentation to lactate, formate, ethanol and acetate (21 reactions)
- indole glucosinolate activation (herbivore attack) (19 reactions)
- indole glucosinolate activation (intact plant cell) (17 reactions)
- indole-3-acetate biosynthesis V (bacteria and fungi) (1 reactions)
- ketogluconate metabolism (13 reactions)
- kievitone detoxification (1 reactions)
- L-arabinose degradation I (5 reactions)
- L-arabinose degradation II (5 reactions)
- L-arabinose degradation III (16 reactions)
- L-arabinose degradation IV (16 reactions)
- L-galactonate degradation (1 reactions)
- L-gulonate degradation (1 reactions)
- L-idonate degradation (8 reactions)
- L-lyxonate degradation (4 reactions)
- L-lyxose degradation (4 reactions)
- L-threitol degradation (4 reactions)
- limonene degradation I (D-limonene) (12 reactions)
- limonene degradation II (L-limonene) (11 reactions)
- limonene degradation III (to perillate) (5 reactions)
- linamarin degradation (2 reactions)
- linustatin bioactivation (4 reactions)
- lotaustralin degradation (2 reactions)
- luteolin triglucuronide degradation (4 reactions)
- mannitol biosynthesis (1 reactions)
- mannitol cycle (4 reactions)
- mannitol degradation I (1 reactions)
- mannitol degradation II (5 reactions)
- myo-, chiro- and scyllo-inositol degradation (12 reactions)
- myo-inositol degradation I (9 reactions)
- myo-inositol degradation II (6 reactions)
- N-acetylglucosamine degradation I (3 reactions)
- N-acetylglucosamine degradation II (4 reactions)
- neolinustatin bioactivation (3 reactions)
- nopaline degradation (1 reactions)
- octopine degradation (1 reactions)
- phytate degradation I (14 reactions)
- phytate degradation II (8 reactions)
- pterocarpan phytoalexins modification (maackiain, medicarpin, pisatin, phaseollin) (9 reactions)
- pyruvate fermentation to acetate IV (3 reactions)
- pyruvate fermentation to ethanol I (3 reactions)
- pyruvate fermentation to lactate (1 reactions)
- quercetin glucoside degradation (Allium) (2 reactions)
- resveratrol degradation (1 reactions)
- ribitol degradation (2 reactions)
- rutin degradation (3 reactions)
- rutin degradation (plants) (3 reactions)
- sulfoquinovose degradation I (4 reactions)
- sulfoquinovose degradation II (5 reactions)
- superpathway of β-D-glucuronosides degradation (8 reactions)
- superpathway of acetate utilization and formation (3 reactions)
- superpathway of D-glucarate and D-galactarate degradation (8 reactions)
- superpathway of hexitol degradation (bacteria) (21 reactions)
- superpathway of hexuronide and hexuronate degradation (11 reactions)
- superpathway of microbial D-galacturonate and D-glucuronate degradation (38 reactions)
- superpathway of pentose and pentitol degradation (59 reactions)
- taxiphyllin bioactivation (1 reactions)
- tea aroma glycosidic precursor bioactivation (7 reactions)
- tetracycline resistance (3 reactions)
- theophylline degradation (13 reactions)
- trans-caffeate degradation (aerobic) (4 reactions)
- UDP-α-D-glucuronate biosynthesis (from myo-inositol) (7 reactions)
- vicianin bioactivation (2 reactions)
- xylitol degradation (2 reactions)